2-deoxy-D-ribose 1-phosphate degradation in Aeropyrum pernix (strain ATCC 700893 / DSM 11879 / JCM 9820 / NBRC 100138 / K1)

Class: Carbohydrate degradation

Sub-pathway: D-glyceraldehyde 3-phosphate and acetaldehyde from 2-deoxy-alpha-D-ribose 1-phosphate
Step 2 of 2: Deoxyribose-phosphate aldolase, gene deoC (APE_2437.1), UniProt Q9Y948, EC 4.1.2.4
  2-deoxy-D-ribose 5-phosphate = D-glyceraldehyde 3-phosphate + acetaldehyde [RHEA:12821] PMID:12529358
  Location: Cytoplasm
  Function: Catalyzes a reversible aldol reaction between acetaldehyde and D-glyceraldehyde 3-phosphate to generate 2-deoxy-D-ribose 5-phosphate.
  Evidence for the pathway: by sequence model
